Reaction: D-glyceraldehyde 3-phosphate + NADP(+) = (2R)-3-phosphoglycerate + NADPH
Not balanced or not checked.
Compounds:
- D-glyceraldehyde 3-phosphate (MNXM1372045; chebi:59776), C3H5O6P, charge -2, SMILES O=C[C@H](O)COP(=O)([O-])[O-]
- NADP(+) (MNXM5; chebi:58349), C21H25N7O17P3, charge -3, SMILES NC(=O)C1=CC=C[N+]([C@@H]2O[C@H](COP(=O)([O-])OP(=O)([O-])OC[C@H]3O[C@@H](N4C=NC5=C4N=CN=C5N)[C@H](OP(=O)([O-])[O-])[C@@H]3O)[C@@H](O)[C@H]2O)=C1
- (2R)-3-phosphoglycerate (MNXM727604; chebi:58272), C3H4O7P, charge -3, SMILES O=C([O-])[C@H](O)COP(=O)([O-])[O-]
- NADPH (MNXM738702; chebi:57783), C21H26N7O17P3, charge -4, SMILES NC(=O)C1=CN([C@@H]2O[C@H](COP(=O)([O-])OP(=O)([O-])OC[C@H]3O[C@@H](N4C=NC5=C4N=CN=C5N)[C@H](OP(=O)([O-])[O-])[C@@H]3O)[C@@H](O)[C@H]2O)C=CC1

The same reaction in each source database:
- ModelSEED: NADP + Glyceraldehyde3-phosphate = NADPH + 3-Phosphoglycerate

Names: 1.2.1.9-RXN; reac_20; glyceraldehyde-3-phosphate dehydrogenase (NADP(+))
EC numbers: 1.2.1.9 (glyceraldehyde-3-phosphate dehydrogenase (NADP(+)))
Source identifiers: ModelSEED rxn30563
MetaNetX MNXR179274
